Reaction: Unknown + NADP(+) = NADPH + 1,4-benzoquinone
Not balanced or not checked.
Compounds:
- Unknown (MNXM1104963; sabiorkM:7)
- NADP(+) (MNXM5; chebi:58349), C21H25N7O17P3, charge -3, SMILES NC(=O)C1=CC=C[N+]([C@@H]2O[C@H](COP(=O)([O-])OP(=O)([O-])OC[C@H]3O[C@@H](N4C=NC5=C4N=CN=C5N)[C@H](OP(=O)([O-])[O-])[C@@H]3O)[C@@H](O)[C@H]2O)=C1
- NADPH (MNXM738702; chebi:57783), C21H26N7O17P3, charge -4, SMILES NC(=O)C1=CN([C@@H]2O[C@H](COP(=O)([O-])OP(=O)([O-])OC[C@H]3O[C@@H](N4C=NC5=C4N=CN=C5N)[C@H](OP(=O)([O-])[O-])[C@@H]3O)[C@@H](O)[C@H]2O)C=CC1
- 1,4-benzoquinone (MNXM740100; chebi:16509), C6H4O2, charge 0, SMILES O=C1C=CC(=O)C=C1

The same reaction in each source database:
- SABIO-RK: H+ + NADPH + 1,4-Benzoquinone = Unknown + NADP+

Names: sepiapterin reductase (L-erythro-7,8-dihydrobiopterin forming)
EC numbers: 1.1.1.153 (sepiapterin reductase (L-erythro-7,8-dihydrobiopterin forming))
Source identifiers: SABIO-RK 9588
MetaNetX MNXR133824
